Pathway figure: TF-FVIIa-dependent PAR2-activated signaling pathway that accounts for Beta-catenin accumulation and expression of metastatic proteins leading to enhanced migration and invasion of human breast cancer cells
Paper: Coagulation factor VIIa-mediated protease-activated receptor 2 activation leads to β-catenin accumulation via the AKT/GSK3β pathway and contributes to breast cancer progression. Abhishek Roy, et al. J Biol Chem. 2017 Aug 18;292(33):13688-13701. PMC5566524, F9
Candidate Homo sapiens genes, from OCR of the figure and alias matching: TF, APC, GSK3B, CTNNB1

Caption: Schematic representation of TF-FVIIa-dependent PAR2-activated signaling pathway that accounts for β-catenin accumulation and expression of metastatic proteins leading to enhanced migration and invasion of human breast cancer cells. In the normal condition, GSK3β binds to Axin and APC to form an “active phosphorylation complex,” which readily phosphorylates β-catenin, leading to its proteasomal degradation. In the presence of FVIIa, active TF–FVIIa complex is formed and activates PAR2 receptor, leading to intracellular activation of AKT via phosphorylation, which again phosphorylates GSK3β and inactivates it. As a result, β-catenin remains in a non-degradable unphosphorylated state and accumulates inside the cell nucleus to promote the expression of several prometastatic genes like cyclin D1, c-Myc, COX-2, MMP-7, MMP-14, and Claudin-1, leading to enhanced cell migration and invasion of breast cancer cells.
